Androglobin gene expression patterns and FOXJ1-dependent regulation indicate its functional association with ciliogenesis.
Source: Biofactoid, through Pathway Commons. Organism: Homo sapiens.
Genes (3): ADGB, FOXJ1, RFX2
These relations were computed from reaction records, so a cited paper may support only one of the underlying steps.

Network:
- Each of FOXJ1, RFX2 controls expression of ADGB.